Regulator: SEC61 complex
Type: complex
Organism: Homo sapiens
Identifier: SIGNOR-C368
Members: SEC61G, SEC61B, SEC61A1, SEC61A2

Targets:
1. SEC61 complex (complex) up-regulates Protein_maturation (phenotype) (indirect). PMID 35940906
2. SEC61 complex (complex) up-regulates the activity of HSPA5 by binding. PMID 33925740
3. SEC61 complex (complex) up-regulates the activity of SEC62 by binding. PMID 33925740
4. SEC61 complex (complex) up-regulates the activity of SEC63 by binding. PMID 33925740
5. SEC61 complex (complex) up-regulates the quantity of calcium(2+) (small molecule) by relocalization. PMID 33925740